MNXR132407: thermolysin

Reaction: Benzyloxycarbonyl-Phe (MNXM162525) + Gly-Ala (MNXM729750) = Benzyloxycarbonyl-Phe-Gly-Ala (MNXM167226) + H2O (WATER)
Not balanced or not checked.
Compounds:
- Benzyloxycarbonyl-Phe (MNXM162525; sabiorkM:29323)
- Gly-Ala (MNXM729750; sabiorkM:25730), C5H10N2O3, charge 0, SMILES CC(N=C(O)CN)C(=O)O
- Benzyloxycarbonyl-Phe-Gly-Ala (MNXM167226; sabiorkM:29545)
- H2O (WATER; mnx:WATER), H2O, charge 0, SMILES [H]O[H]
EC numbers: 3.4.24.27 (thermolysin)

The same reaction in each source database:
- SABIO-RK 13865: H2O + Benzyloxycarbonyl-Phe-Gly-Ala = Gly-Ala + Benzyloxycarbonyl-Phe
